Relations of Homo sapiens AQP4 in PhosphoSitePlus, through Pathway Commons

AQP4 has its phosphorylation controlled by PRKACA [PMID 23911959, 26013827]; PRKCA [PMID 19761816].